TAAR3P (trace amine associated receptor 3 (gene/pseudogene))
Signalling relations curated in SPIKE. Organism: Homo sapiens.

Member of: Rhodopsin-alpha (family)